Curated chemical-gene interactions, Comparative Toxicogenomics Database
Organism: Mus musculus

The compound results in increased expression of mRNA:
- Cyp1a1 (PMID 26558468)

Compound: 2-methyl-1,4-benzoquinone (MeSH C042889)
